Experimental models of hepatitis B and C — new insights and progress
Experimental models of hepatitis B and C — new insights and progress. Emmanuel Thomas, et al. Nat Rev Gastroenterol Hepatol. ;13(6):362-374. PMC5578419, F2

The life cycle of HCV, including attachment, entry, uncoating, encapsidation and secretion, is depicted. Interaction of extracellular HCV with cellular surface receptors initiates the entry process, which can also occur from direct cell-to-cell transmission. After pH-dependent fusion and uncoating, the incoming HCV genome is translated and the resulting polyprotein processed. Replication takes place in ER-derived membrane spherules (membranous web). In the assembly and secretion release process, the core protein is transferred from the lipid droplets to form nucleocapsids that, assisted by NS5A, are loaded with RNA. The replicase proteins can bind to the HCV genomic RNA during transfer from replication to packaging in close proximity, but eventually are removed from the maturing nucleocapsids, the intracellular sites of which might converge. HCV virion morphogenesis is coupled to the VLDL pathway, and particles are produced as lipoviral particles (LVPs). CLDN1, claudin-1; cLD, cytoplasmic lipid droplets; ER, endoplasmic reticulum; LD, lipid droplets; NPC1L1, Niemann-Pick C1-like protein 1; OCLN, occludin; SR-B1, scavenger receptor class B member 1. Adapted with permission from Nature Publishing Group © Scheel, T. K. H. & Rice, C. M. Nat. Med, 19, 837–849 (2013).

Possible Homo sapiens genes, matched automatically to the figure's text: CD81, CLDN1, OCLN, NPC1L1
